# Amfr-Vcp-Ngly1 complex
Organism: Mus musculus
Source: CORUM 5.0

Subunits:
1. Amfr
2. Ngly1
3. Vcp